Organisms with evidence: Arabidopsis thaliana col, Cucumis sativus
Source: MetaCyc

Reaction steps:
1. a 2,3,4-saturated fatty acid + coenzyme A + ATP => a 2,3,4-saturated fatty acyl CoA + diphosphate + AMP (EC 6.2.1.-)
   enzyme: Long-chain-fatty-acid--CoA ligase ACSBG2 [Homo sapiens], encoded by ACSBG2 (UNQ2443/PRO5005)
   enzyme: fatty acid-CoA ligase [Homo sapiens], encoded by SLC27A2 (O14975); located in peroxisomal membrane, endoplasmic reticulum, peroxisomal lumen
   enzyme: long-chain acyl-CoA synthetase [Arabidopsis thaliana], encoded by LACS7 (At5g27600), LACS6 (At3g05970); located in peroxisome
   enzyme: Long-chain-fatty-acid--CoA ligase 5 [Homo sapiens], encoded by ACSL5 (UNQ633/PRO1250)
   enzyme: Long-chain-fatty-acid--CoA ligase ACSBG1 [Homo sapiens], encoded by ACSBG1 (Q96GR2)
   enzyme: fatty acid:CoA ligase (AMP-forming) [Homo sapiens], encoded by ACSL1 (P33121)
   enzyme: fatty acyl-CoA synthetase [Escherichia coli], encoded by fadD (b1805); cofactors: Mg2+; inhibited by thiocyanate, perchlorate; located in inner membrane (sensu Gram-negative Bacteria), cytosol
   enzyme: Long-chain-fatty-acid--CoA ligase 3 [Homo sapiens], encoded by ACSL3 (O95573)
   enzyme: Long-chain-fatty-acid--CoA ligase 6 [Homo sapiens], encoded by ACSL6 (Q9UKU0)
   enzyme: Long-chain-fatty-acid--CoA ligase 4 [Homo sapiens], encoded by ACSL4 (O60488)
   enzyme: short chain acyl-CoA synthetase [Escherichia coli], encoded by fadK (b1701); cofactors: Mg2+; located in inner membrane (sensu Gram-negative Bacteria), cytosol
   enzyme: 2,3,4-saturated fatty acyl-CoA ligase [Saccharomyces cerevisiae], encoded by FAA2 (YER015W); cofactors: Mg2+; located in peroxisomal membrane
2. a 2,3,4-saturated fatty acyl CoA + oxygen => a (2E)-2-enoyl-CoA + hydrogen peroxide (EC 1.3.3.6)
   enzyme: fatty-acyl coenzyme A oxidase [Saccharomyces cerevisiae], encoded by POX1 (YGL205W); located in peroxisome
   enzyme: acyl-CoA oxidase [Saccharomyces cerevisiae], encoded by POX1 (YGL205W); activated by oleate; located in peroxisome
   enzyme: acyl coA oxidase [Micrococcus luteus], encoded by Mlut_11700 (C5CBS9)
   enzyme: acyl-CoA oxidase [Arabidopsis thaliana], encoded by ACX4 (At3g51840), ACX2 (At5g65110), ACX1 (At4g16760)
   enzyme: branched chain fatty acyl-CoA oxidase [Homo sapiens], encoded by ACOX2 (Q99424); cofactors: FAD; located in peroxisome
   enzyme: acyl-coenzyme A oxidase [Homo sapiens], encoded by ACOX1 (Q15067); located in peroxisome
   enzyme: acyl-CoA oxidase [Arabidopsis thaliana], encoded by ACX3 (At1g06290); cofactors: FAD; located in peroxisome
   enzyme: fatty acyl-CoA oxidase [Homo sapiens], encoded by ACOX1 (Q15067); cofactors: FAD; located in peroxisome
3. a (2E)-2-enoyl-CoA + H2O <=> a 2,3,4-saturated (3S)-3-hydroxyacyl-CoA (EC 4.2.1.17)
   enzyme: enoyl-CoA hydratase [Escherichia coli], encoded by fadB (b3846); inhibited by tris-hydrochloride, iodoacetamide
   enzyme: Enoyl-CoA hydratase, mitochondrial [Homo sapiens], encoded by ECHS1 (P30084); located in mitochondrion
   enzyme: enoyl-CoA hydratase [Homo sapiens], encoded by EHHADH (Q08426); located in peroxisome
   enzyme: (3S)-3-hydroxyacyl-CoA hydro-lyase, gene not recorded (protein multifunctional protein MFP II)
   enzyme: enoyl-CoA hydratase [Arabidopsis thaliana], encoded by AIM1 (At4g29010)
   enzyme: 2-enoyl-CoA hydratase, gene not recorded (protein multifunctional protein MFP III)
   enzyme: enoyl-CoA hydratase [Pseudomonas putida], encoded by fadB (PP_2136)
   enzyme: enoyl-CoA hydratase [Escherichia coli], encoded by fadJ (b2341); located in cytosol
   enzyme: enoyl-CoA hydratase [Cucumis sativus], encoded by MFP-a; located in peroxisome
4. a 2,3,4-saturated (3S)-3-hydroxyacyl-CoA + NAD+ <=> a 2,3,4-saturated 3-oxoacyl-CoA + NADH + H+ (EC 1.1.1.35)
   enzyme: 3S-hydroxyacyl-CoA dehydrogenase [Homo sapiens], encoded by EHHADH (Q08426); located in peroxisome
   enzyme: Hydroxyacyl-coenzyme A dehydrogenase, mitochondrial [Homo sapiens], encoded by HADH (Q16836); located in mitochondrion
   enzyme: 3-hydroxyacyl-CoA dehydrogenase [Escherichia coli], encoded by fadB (b3846); inhibited by tris-hydrochloride, iodoacetamide
   enzyme: 3-hydroxyacyl-CoA dehydrogenase [Escherichia coli], encoded by fadJ (b2341); located in cytosol
   enzyme: 3-hydroxyacyl-CoA dehydrogenase [Pseudomonas putida], encoded by fadB (PP_2136)
   enzyme: 3-hydroxyacyl-CoA dehydrogenase [Arabidopsis thaliana], encoded by AT3G06860 (At3g06860)
   enzyme: 3-hydroxyacyl-CoA dehydrogenase type-2 [Homo sapiens], encoded by HSD17B10 (Q99714)
   enzyme: 3S-hydroxyacyl-CoA dehydrogenase [Cucumis sativus], encoded by MFP-a; located in peroxisome
5. a 2,3,4-saturated 3-oxoacyl-CoA + coenzyme A => a 2,3,4-saturated fatty acyl CoA + acetyl-CoA (EC 2.3.1.16)
   enzyme: 3-ketoacyl-CoA thiolase [Homo sapiens], encoded by SCP2 (P22307), ACAA1 (P09110); located in peroxisome
   enzyme: 3-ketoacyl-CoA thiolase [Homo sapiens], encoded by ACAA2 (P42765); located in mitochondrion
   enzyme: 3-oxoacyl CoA thiolase [Saccharomyces cerevisiae], encoded by POT1 (YIL160C)
   enzyme: β-ketoacyl-CoA thiolase [Pseudomonas putida], encoded by pcaF (Q51956)
   enzyme: acetyl-CoA C-acyltransferase [Escherichia coli], encoded by fadI (b2342); located in cytosol
   enzyme: 3-ketoacyl-CoA thiolase [Homo sapiens], encoded by HADHB (MSTP029); located in mitochondrion, mitochondrial envelope
   enzyme: 3-ketoacyl-CoA thiolase [Escherichia coli], encoded by fadA (b3845); inhibited by tris, iodoacetamide, N-ethylmaleimide; located in cytosol
   enzyme: acetyl-CoA C-acyltransferase [Pseudomonas putida], encoded by fadA (PP_2137)
   enzyme: 3-ketoacyl-CoA thiolase [Arabidopsis thaliana], encoded by PED1 (At2g33150)

Genes (39): ACSBG2, SLC27A2, LACS7, ACSL5, ACSBG1, ACSL1, fadD, ACSL3, ACSL6, ACSL4, fadK, FAA2, LACS6, POX1, Mlut_11700, ACX4, ACOX2, ACX2, ACOX1, ACX1, ACX3, fadB, ECHS1, EHHADH, AIM1, fadJ, MFP-a, HADH, AT3G06860, HSD17B10, SCP2, ACAA2, POT1, pcaF, fadI, ACAA1, HADHB, fadA, PED1

This is the pathway fatty acid β-oxidation II (plant peroxisome)

Identifier: PWY-5136
Synonyms: fatty acid β-oxidation II (plant peroxisome); fatty acid β-oxidation II (plants)
Pathway class: Fatty Acid Degradation
Part of: superpathway of glyoxylate cycle and fatty acid degradation
Linked pathways: a (2E)-2-enoyl-CoA -> fatty acid beta-oxidation III (unsaturated, odd number); a 2,3,4-saturated (3S)-3-hydroxyacyl-CoA -> fatty acid beta-oxidation IV (unsaturated, even number)
Expected taxonomic range: Viridiplantae
Key reactions: acyl-CoA oxidase
References: PMID 15743450, 12366803, 11696182, 17434787, 11755682, 20195903, 17028011, 20558530, 21683154

Summary:
The major site for fatty acid β-oxidation in animal cells is the mitochondrion, although partial β-oxidation has also been shown to occur in peroxisomes (see pathway fatty acid β-oxidation VI (peroxisome)) (reviewed in [PMID 20558530, 21683154]). In plant cells, on the other hand, the major sites are the peroxisome and glyoxysome (a specialized peroxisome found only in germinating seeds). The mitochondrion is also active, but is most likely responsible only for degradation of branched-chain fatty acids.

Another major difference lies in the structure of the enzymes. In animal mitochondria, after initial metabolism of long chain acyl-CoAs by membrane-bound enzymes, medium and short chain acyl-CoAs are metabolized in the matrix by separate soluble enzymes. In contrast, plant and animal peroxisomes and plant glyoxysomes contain multifunctional proteins (MFPs) that catalyze multiple steps of the pathway. Plant MFPs appear to have S stereospecificity, whereas the fungal counterparts are R stereospecific (see fatty acid β-oxidation (peroxisome, yeast)). Mammals contain two distinct MFPs, one with S and the other with R stereospecificity (reviewed in [PMID 17434787, 17028011, 20558530, 20195903]).

The main biochemical difference between the animal mitochondrial and bacterial β-oxidation pathway (see fatty acid β-oxidation I) and the plant and animal peroxisomal counterpart lies in the first step, which converts an acyl-CoA to a trans-2-enoyl-CoA. In bacteria or animal mitochondria, this reaction is catalyzed by acyl-CoA dehydrogenase. The electrons removed by the oxidation pass through the respiratory chain to oxygen, generating water as the final product. In plant and animal peroxisomes, this reaction is catalyzed by acyl-CoA oxidase. The electrons pass directly to oxygen and produce hydrogen peroxide, which is immediately cleaved by peroxisomal catalases.

It is still debated whether fatty acids are activated to acyl-CoAs prior to or after their transport into peroxisomes. Two peroxisomal acyl-CoA synthetases have been recently identified and characterized from Arabidopsis thaliana col [PMID 12366803]. Both enzymes are able to activate the full spectrum of fatty acids naturally found in the seed, and both genes are strongly induced during seed germination. These observations suggest that the two peroxisomal enzymes are involved in the fatty acid β-oxidation pathway. Reviewed in [PMID 11755682].
